# Lipid IIB
KEGG compound C22002

Properties
  Formula: C89H169N3O27P2
  Exact mass: 1774.1419
  Mol weight: 1775.24

Reactions
  Palmitoylphosphatidylcholine + Lipid IIA <=> 2-Acyl-sn-glycero-3-phosphocholine + Lipid IIB (R12206, EC 2.3.1.251)
  Undecaprenyl phosphate alpha-L-Ara4N + Lipid IVB <=> Lipid IIB + di-trans,poly-cis-Undecaprenyl phosphate (R12207, EC 2.4.2.43)

Pathways
  Lipopolysaccharide biosynthesis (map00540)

Classification
  Lipids > SL  Saccharolipids > SL01 Acylaminosugars > SL0105 Pentaacylaminosugars

Cross-references
  PubChem: 384585063
